A KEGG ortholog group

## Pathways
  Two-component system (map02020)

This ortholog is potassium-transporting ATPase potassium-binding subunit.
KEGG ortholog K01546
Symbol: kdpA

## Genes in model organisms
  Escherichia coli K-12 MG1655: kdpA
  Mycobacterium tuberculosis H37Rv: kdpA
  Pseudomonas aeruginosa PAO1: kdpA
  Synechocystis sp. PCC 6803: kdpA

## Cross-references
  COG: COG2060
  TC: 3.A.3.7

## References
  Siebers A and Altendorf K. Characterization of the phosphorylated intermediate of the K+-translocating Kdp-ATPase from Escherichia coli. J Biol Chem 264:5831-8 (1989) PMID:2522440
